Hydramethylnon
KEGG compound C10994
Also called: Amdro

Properties
- Formula: C25H24F6N4
- Exact mass: 494.1905
- Mol weight: 494.47

Classification
- Pesticides > Pesticides > Insecticides > Others
- Classification of Japanese OTC drugs > Agents for sanitation > 82 Pesticides
- Risk category of Japanese OTC drugs > Second-class OTC drugs > Not used for human > Insecticides

Cross-references
- CAS: 67485-29-4
- PubChem: 13177
- NIKKAJI: J125.937G
